acyl-CoA hydrolysis (PWY-5148)

Organism: Pseudomonas aeruginosa PAO1
Source: PAMDB

Proteins
Acyl-CoA thioesterase I (tesA, PA2856); Acyl-CoA thioesterase 2 (tesB, PA3942)

Metabolites
H2O; coenzyme+A; H+